Reaction: H2O + (1S,2R)-Naphthalene 1,2-oxide <-> 1,2-Dihydronaphthalene-1,2-diol (SABIO-RK)